Reaction: 2-Deoxy-6-phospho-D-glucono-1,5-lactone + NADPH = NADP(+) + 2-deoxy-D-glucose 6-phosphate
Not balanced or not checked.
Compounds:
- 2-Deoxy-6-phospho-D-glucono-1,5-lactone (MNXM164126; sabiorkM:22930)
- NADPH (MNXM738702; chebi:57783), C21H26N7O17P3, charge -4, SMILES NC(=O)C1=CN([C@@H]2O[C@H](COP(=O)([O-])OP(=O)([O-])OC[C@H]3O[C@@H](N4C=NC5=C4N=CN=C5N)[C@H](OP(=O)([O-])[O-])[C@@H]3O)[C@@H](O)[C@H]2O)C=CC1
- NADP(+) (MNXM5; chebi:58349), C21H25N7O17P3, charge -3, SMILES NC(=O)C1=CC=C[N+]([C@@H]2O[C@H](COP(=O)([O-])OP(=O)([O-])OC[C@H]3O[C@@H](N4C=NC5=C4N=CN=C5N)[C@H](OP(=O)([O-])[O-])[C@@H]3O)[C@@H](O)[C@H]2O)=C1
- 2-deoxy-D-glucose 6-phosphate (MNXM730536; chebi:16043), C6H13O8P, charge 0, SMILES O=CC[C@@H](O)[C@H](O)[C@H](O)COP(=O)(O)O

The same reaction in each source database:
- SABIO-RK: NADP+ + 2-Deoxy-D-glucose 6-phosphate = H+ + NADPH + 2-Deoxy-6-phospho-D-glucono-1,5-lactone

Names: glucose 1-dehydrogenase [NAD(P)(+)]; glucose-6-phosphate dehydrogenase (NADP(+))
EC numbers: 1.1.1.47 (glucose 1-dehydrogenase [NAD(P)(+)]); 1.1.1.49 (glucose-6-phosphate dehydrogenase (NADP(+)))
Source identifiers: SABIO-RK 7786
MetaNetX MNXR133474
